Triacylglycerol biosynthesis in an organism that the file does not name (part 1 of 2)
Subsystem of OptFlux repository model iLB1027, a genome-scale metabolic model of an organism that the file does not name. It holds 112 reactions and 6 genes.
The model file names no subsystems; reactions are grouped by the subsystem or pathway that their identifiers have in BiGG, VMH, KEGG or MetaCyc, so a group may be only a fragment of its pathway.

reaction | equation | compartment | EC | gene rule | PMID
Phospholipid: diacylglycerol acyltransferase (18:1(9Z)/16:0/16:0) | Phosphatidylcholine(20:5(5Z,8Z,11Z,14Z,17Z)/16:0) + 1,2-Diacyl-sn-glycerol(18:1(9Z)/16:0) -> 1-20:5(5Z,8Z,11Z,14Z,17Z)-2-lysophosphatidylcholine + Triacylglycerol (18:1(9Z)/16:0/16:0) | cytoplasm | - | G_303064 | -
Acyl-CoA: diacylglycerol acyltransferase (18:1(9Z)/16:0/16:0) | Palmitoyl-CoA (C16:0) + 1,2-Diacyl-sn-glycerol(18:1(9Z)/16:0) -> Triacylglycerol (18:1(9Z)/16:0/16:0) + CoA | cytoplasm | - | ((G_311361 or G_301003) or G_309221) or G_310980 | -
Acyl-CoA: diacylglycerol acyltransferase (16:1(9Z)/20:4(5Z,8Z,11Z,14Z)/20:4(5Z,8Z,11Z,14Z)) | 1,2-Diacyl-sn-glycerol(16:1(9Z)/20:4(5Z,8Z,11Z,14Z)) + (5Z,8Z,11Z,14Z)-eicosatetraenoyl-CoA -> Triacylglycerol (16:1(9Z)/20:4(5Z,8Z,11Z,14Z)/20:4(5Z,8Z,11Z,14Z)) + CoA | cytoplasm | - | ((G_311361 or G_301003) or G_309221) or G_310980 | -
Phospholipid: diacylglycerol acyltransferase (20:5(5Z,8Z,11Z,14Z,17Z)/20:5(5Z,8Z,11Z,14Z,17Z)/20:4(5Z,8Z,11Z,14Z)) | 1,2-Diacyl-sn-glycerol(20:5(5Z,8Z,11Z,14Z,17Z)/20:5(5Z,8Z,11Z,14Z,17Z)) + Phosphatidylcholine(16:1(9Z)/20:4(5Z,8Z,11Z,14Z)) -> Triacylglycerol (20:5(5Z,8Z,11Z,14Z,17Z)/20:5(5Z,8Z,11Z,14Z,17Z)/20:4(5Z,8Z,11Z,14Z)) + 1-16:1(9Z)-2-lysophosphatidylcholine | cytoplasm | - | G_303064 | -
Phospholipid: diacylglycerol acyltransferase (20:5(5Z,8Z,11Z,14Z,17Z)/20:5(5Z,8Z,11Z,14Z,17Z)/20:4(5Z,8Z,11Z,14Z)) | Phosphatidylcholine(20:5(5Z,8Z,11Z,14Z,17Z)/20:4(5Z,8Z,11Z,14Z)) + 1,2-Diacyl-sn-glycerol(20:5(5Z,8Z,11Z,14Z,17Z)/20:5(5Z,8Z,11Z,14Z,17Z)) -> Triacylglycerol (20:5(5Z,8Z,11Z,14Z,17Z)/20:5(5Z,8Z,11Z,14Z,17Z)/20:4(5Z,8Z,11Z,14Z)) + 1-20:5(5Z,8Z,11Z,14Z,17Z)-2-lysophosphatidylcholine | cytoplasm | - | G_303064 | -
Phospholipid: diacylglycerol acyltransferase (16:1(9Z)/16:1(9Z)/18:2(9Z,12Z)) | Phosphatidylcholine(16:1(9Z)/18:2(9Z,12Z)) + 1,2-Diacyl-sn-glycerol(16:1(9Z)/16:1(9Z)) -> Triacylglycerol (16:1(9Z)/16:1(9Z)/18:2(9Z,12Z)) + 1-16:1(9Z)-2-lysophosphatidylcholine | cytoplasm | - | G_303064 | -
Acyl-CoA: diacylglycerol acyltransferase (22:6(4Z,7Z,10Z,13Z,16Z,19Z)/20:5(5Z,8Z,11Z,14Z,17Z)/22:6(4Z,7Z,10Z,13Z,16Z,19Z)) | 1,2-Diacyl-sn-glycerol(22:6(4Z,7Z,10Z,13Z,16Z,19Z)/20:5(5Z,8Z,11Z,14Z,17Z)) + (4Z,7Z,10Z,13Z,16Z,19Z)-docosahexaenoyl-CoA -> Triacylglycerol (22:6(4Z,7Z,10Z,13Z,16Z,19Z)/20:5(5Z,8Z,11Z,14Z,17Z)/22:6(4Z,7Z,10Z,13Z,16Z,19Z)) + CoA | cytoplasm | - | ((G_311361 or G_301003) or G_309221) or G_310980 | -
Acyl-CoA: diacylglycerol acyltransferase (16:1(9Z)/16:1(9Z)/18:2(9Z,12Z)) | (9Z,12Z)-octadecadienoyl-CoA + 1,2-Diacyl-sn-glycerol(16:1(9Z)/16:1(9Z)) -> Triacylglycerol (16:1(9Z)/16:1(9Z)/18:2(9Z,12Z)) + CoA | cytoplasm | - | ((G_311361 or G_301003) or G_309221) or G_310980 | -
Acyl-ACP: diacylglycerol acyltransferase (16:1(9Z)/16:0/16:0) | Palmitoy-[acyl-carrier protein] (C16:0) + 1,2-Diacyl-sn-glycerol(16:1(9Z)/16:0) -> Triacylglycerol (16:1(9Z)/16:0/16:0) + Acyl-carrier protein | chloroplast | - | G_305413 | -
Acyl-CoA: diacylglycerol acyltransferase (16:1(9Z)/20:5(5Z,8Z,11Z,14Z,17Z)/16:1(9Z)) | 1,2-Diacyl-sn-glycerol(16:1(9Z)/20:5(5Z,8Z,11Z,14Z,17Z)) + (9Z)-hexadecenoyl-CoA -> Triacylglycerol (16:1(9Z)/20:5(5Z,8Z,11Z,14Z,17Z)/16:1(9Z)) + CoA | cytoplasm | - | ((G_311361 or G_301003) or G_309221) or G_310980 | -
Phospholipid: diacylglycerol acyltransferase (16:1(9Z)/16:0/18:2(9Z,12Z)) | 1,2-Diacyl-sn-glycerol(16:1(9Z)/16:0) + Phosphatidylcholine(16:1(9Z)/18:2(9Z,12Z)) -> Triacylglycerol (16:1(9Z)/16:0/18:2(9Z,12Z)) + 1-16:1(9Z)-2-lysophosphatidylcholine | cytoplasm | - | G_303064 | -
Phospholipid: diacylglycerol acyltransferase (16:1(9Z)/20:5(5Z,8Z,11Z,14Z,17Z)/18:2(9Z,12Z)) | 1,2-Diacyl-sn-glycerol(16:1(9Z)/20:5(5Z,8Z,11Z,14Z,17Z)) + Phosphatidylcholine(16:1(9Z)/18:2(9Z,12Z)) -> Triacylglycerol (16:1(9Z)/20:5(5Z,8Z,11Z,14Z,17Z)/18:2(9Z,12Z)) + 1-16:1(9Z)-2-lysophosphatidylcholine | cytoplasm | - | G_303064 | -
Phospholipid: diacylglycerol acyltransferase (16:1(9Z)/20:5(5Z,8Z,11Z,14Z,17Z)/20:4(5Z,8Z,11Z,14Z)) | 1,2-Diacyl-sn-glycerol(16:1(9Z)/20:5(5Z,8Z,11Z,14Z,17Z)) + Phosphatidylcholine(20:5(5Z,8Z,11Z,14Z,17Z)/20:4(5Z,8Z,11Z,14Z)) -> 1-20:5(5Z,8Z,11Z,14Z,17Z)-2-lysophosphatidylcholine + Triacylglycerol (16:1(9Z)/20:5(5Z,8Z,11Z,14Z,17Z)/20:4(5Z,8Z,11Z,14Z)) | cytoplasm | - | G_303064 | -
Phospholipid: diacylglycerol acyltransferase (16:1(9Z)/16:1(9Z)/18:2(9Z,12Z)) | Phosphatidylcholine(20:5(5Z,8Z,11Z,14Z,17Z)/18:2(9Z,12Z)) + 1,2-Diacyl-sn-glycerol(16:1(9Z)/16:1(9Z)) -> 1-20:5(5Z,8Z,11Z,14Z,17Z)-2-lysophosphatidylcholine + Triacylglycerol (16:1(9Z)/16:1(9Z)/18:2(9Z,12Z)) | cytoplasm | - | G_303064 | -
Phospholipid: diacylglycerol acyltransferase (16:1(9Z)/16:1(9Z)/18:3(6Z,9Z,12Z)) | Phosphatidylcholine(20:5(5Z,8Z,11Z,14Z,17Z)/18:3(6Z,9Z,12Z)) + 1,2-Diacyl-sn-glycerol(16:1(9Z)/16:1(9Z)) -> 1-20:5(5Z,8Z,11Z,14Z,17Z)-2-lysophosphatidylcholine + Triacylglycerol (16:1(9Z)/16:1(9Z)/18:3(6Z,9Z,12Z)) | cytoplasm | - | G_303064 | -
Phospholipid: diacylglycerol acyltransferase (20:5(5Z,8Z,11Z,14Z,17Z)/20:5(5Z,8Z,11Z,14Z,17Z)/20:5(5Z,8Z,11Z,14Z,17Z)) | 1,2-Diacyl-sn-glycerol(20:5(5Z,8Z,11Z,14Z,17Z)/20:5(5Z,8Z,11Z,14Z,17Z)) + Phosphatidylcholine(16:1(9Z)/20:5(5Z,8Z,11Z,14Z,17Z)) -> Triacylglycerol (20:5(5Z,8Z,11Z,14Z,17Z)/20:5(5Z,8Z,11Z,14Z,17Z)/20:5(5Z,8Z,11Z,14Z,17Z)) + 1-16:1(9Z)-2-lysophosphatidylcholine | cytoplasm | - | G_303064 | -
Phospholipid: diacylglycerol acyltransferase (20:5(5Z,8Z,11Z,14Z,17Z)/20:5(5Z,8Z,11Z,14Z,17Z)/16:0) | 1,2-Diacyl-sn-glycerol(20:5(5Z,8Z,11Z,14Z,17Z)/20:5(5Z,8Z,11Z,14Z,17Z)) + Phosphatidylcholine(16:1(9Z)/16:0) -> Triacylglycerol (20:5(5Z,8Z,11Z,14Z,17Z)/20:5(5Z,8Z,11Z,14Z,17Z)/16:0) + 1-16:1(9Z)-2-lysophosphatidylcholine | cytoplasm | - | G_303064 | -
Phospholipid: diacylglycerol acyltransferase (16:1(9Z)/20:4(5Z,8Z,11Z,14Z)/20:4(5Z,8Z,11Z,14Z)) | 1,2-Diacyl-sn-glycerol(16:1(9Z)/20:4(5Z,8Z,11Z,14Z)) + Phosphatidylcholine(16:1(9Z)/20:4(5Z,8Z,11Z,14Z)) -> Triacylglycerol (16:1(9Z)/20:4(5Z,8Z,11Z,14Z)/20:4(5Z,8Z,11Z,14Z)) + 1-16:1(9Z)-2-lysophosphatidylcholine | cytoplasm | - | G_303064 | -
Phospholipid: diacylglycerol acyltransferase (18:1(9Z)/20:5(5Z,8Z,11Z,14Z,17Z)/20:5(5Z,8Z,11Z,14Z,17Z)) | 1,2-Diacyl-sn-glycerol(18:1(9Z)/20:5(5Z,8Z,11Z,14Z,17Z)) + Phosphatidylethanolamine(20:5(5Z,8Z,11Z,14Z,17Z)/20:5(5Z,8Z,11Z,14Z,17Z)) -> 1-20:5(5Z,8Z,11Z,14Z,17Z)-2-lysophosphatidylethanolamine + Triacylglycerol (18:1(9Z)/20:5(5Z,8Z,11Z,14Z,17Z)/20:5(5Z,8Z,11Z,14Z,17Z)) | cytoplasm | - | G_303064 | -
Phospholipid: diacylglycerol acyltransferase (20:5(5Z,8Z,11Z,14Z,17Z)/20:5(5Z,8Z,11Z,14Z,17Z)/20:5(5Z,8Z,11Z,14Z,17Z)) | 1,2-Diacyl-sn-glycerol(20:5(5Z,8Z,11Z,14Z,17Z)/20:5(5Z,8Z,11Z,14Z,17Z)) + Phosphatidylethanolamine(20:5(5Z,8Z,11Z,14Z,17Z)/20:5(5Z,8Z,11Z,14Z,17Z)) -> 1-20:5(5Z,8Z,11Z,14Z,17Z)-2-lysophosphatidylethanolamine + Triacylglycerol (20:5(5Z,8Z,11Z,14Z,17Z)/20:5(5Z,8Z,11Z,14Z,17Z)/20:5(5Z,8Z,11Z,14Z,17Z)) | cytoplasm | - | G_303064 | -
Phospholipid: diacylglycerol acyltransferase (16:1(9Z)/20:4(5Z,8Z,11Z,14Z)/20:4(5Z,8Z,11Z,14Z)) | 1,2-Diacyl-sn-glycerol(16:1(9Z)/20:4(5Z,8Z,11Z,14Z)) + Phosphatidylcholine(20:5(5Z,8Z,11Z,14Z,17Z)/20:4(5Z,8Z,11Z,14Z)) -> 1-20:5(5Z,8Z,11Z,14Z,17Z)-2-lysophosphatidylcholine + Triacylglycerol (16:1(9Z)/20:4(5Z,8Z,11Z,14Z)/20:4(5Z,8Z,11Z,14Z)) | cytoplasm | - | G_303064 | -
Phospholipid: diacylglycerol acyltransferase (16:1(9Z)/20:4(5Z,8Z,11Z,14Z)/16:1(9Z)) | 1,2-Diacyl-sn-glycerol(16:1(9Z)/20:4(5Z,8Z,11Z,14Z)) + Phosphatidylcholine(20:5(5Z,8Z,11Z,14Z,17Z)/16:1(9Z)) -> 1-20:5(5Z,8Z,11Z,14Z,17Z)-2-lysophosphatidylcholine + Triacylglycerol (16:1(9Z)/20:4(5Z,8Z,11Z,14Z)/16:1(9Z)) | cytoplasm | - | G_303064 | -
Phospholipid: diacylglycerol acyltransferase (18:1(9Z)/16:0/16:1(9Z)) | Phosphatidylcholine(20:5(5Z,8Z,11Z,14Z,17Z)/16:1(9Z)) + 1,2-Diacyl-sn-glycerol(18:1(9Z)/16:0) -> Triacylglycerol (18:1(9Z)/16:0/16:1(9Z)) + 1-20:5(5Z,8Z,11Z,14Z,17Z)-2-lysophosphatidylcholine | cytoplasm | - | G_303064 | -
Phospholipid: diacylglycerol acyltransferase (18:1(9Z)/16:1(9Z)/16:1(9Z)) | 1,2-Diacyl-sn-glycerol(18:1(9Z)/16:1(9Z)) + Phosphatidylcholine(16:1(9Z)/16:1(9Z)) -> Triacylglycerol (18:1(9Z)/16:1(9Z)/16:1(9Z)) + 1-16:1(9Z)-2-lysophosphatidylcholine | cytoplasm | - | G_303064 | -
Acyl-CoA: diacylglycerol acyltransferase (18:1(9Z)/16:0/16:1(9Z)) | (9Z)-hexadecenoyl-CoA + 1,2-Diacyl-sn-glycerol(18:1(9Z)/16:0) -> Triacylglycerol (18:1(9Z)/16:0/16:1(9Z)) + CoA | cytoplasm | - | ((G_311361 or G_301003) or G_309221) or G_310980 | -
Phospholipid: diacylglycerol acyltransferase (16:1(9Z)/20:5(5Z,8Z,11Z,14Z,17Z)/18:2(9Z,12Z)) | 1,2-Diacyl-sn-glycerol(16:1(9Z)/20:5(5Z,8Z,11Z,14Z,17Z)) + Phosphatidylcholine(20:5(5Z,8Z,11Z,14Z,17Z)/18:2(9Z,12Z)) -> 1-20:5(5Z,8Z,11Z,14Z,17Z)-2-lysophosphatidylcholine + Triacylglycerol (16:1(9Z)/20:5(5Z,8Z,11Z,14Z,17Z)/18:2(9Z,12Z)) | cytoplasm | - | G_303064 | -
Phospholipid: diacylglycerol acyltransferase (16:1(9Z)/20:5(5Z,8Z,11Z,14Z,17Z)/18:1(9Z)) | 1,2-Diacyl-sn-glycerol(16:1(9Z)/20:5(5Z,8Z,11Z,14Z,17Z)) + Phosphatidylcholine(20:5(5Z,8Z,11Z,14Z,17Z)/18:1(9Z)) -> Triacylglycerol (16:1(9Z)/20:5(5Z,8Z,11Z,14Z,17Z)/18:1(9Z)) + 1-20:5(5Z,8Z,11Z,14Z,17Z)-2-lysophosphatidylcholine | cytoplasm | - | G_303064 | -
Phospholipid: diacylglycerol acyltransferase (16:1(9Z)/16:0/18:2(9Z,12Z)) | 1,2-Diacyl-sn-glycerol(16:1(9Z)/16:0) + Phosphatidylcholine(20:5(5Z,8Z,11Z,14Z,17Z)/18:2(9Z,12Z)) -> Triacylglycerol (16:1(9Z)/16:0/18:2(9Z,12Z)) + 1-20:5(5Z,8Z,11Z,14Z,17Z)-2-lysophosphatidylcholine | cytoplasm | - | G_303064 | -
Acyl-COA: diacylglycerol acyltransferase (16:1(9Z)/22:6(4Z,7Z,10Z,13Z,16Z,19Z)/16:4(6Z,9Z,12Z,15Z)) | (6Z,9Z,12Z,15Z)-hexadecatetraenoyl-CoA (C16:4) + 1,2-Diacyl-sn-glycerol(16:1(9Z)/22:6(4Z,7Z,10Z,13Z,16Z,19Z)) -> Triacylglycerol (16:1(9Z)/22:6(4Z,7Z,10Z,13Z,16Z,19Z)/16:4(6Z,9Z,12Z,15Z)) + CoA | cytoplasm | - | G_311361 | -
Phospholipid: diacylglycerol acyltransferase (16:1(9Z)/16:1(9Z)/18:3(6Z,9Z,12Z)) | 1,2-Diacyl-sn-glycerol(16:1(9Z)/16:1(9Z)) + Phosphatidylcholine(16:1(9Z)/18:3(6Z,9Z,12Z)) -> Triacylglycerol (16:1(9Z)/16:1(9Z)/18:3(6Z,9Z,12Z)) + 1-16:1(9Z)-2-lysophosphatidylcholine | cytoplasm | - | G_303064 | -
Acyl-CoA: diacylglycerol acyltransferase (16:1(9Z)/20:5(5Z,8Z,11Z,14Z,17Z)/20:4(5Z,8Z,11Z,14Z)) | 1,2-Diacyl-sn-glycerol(16:1(9Z)/20:5(5Z,8Z,11Z,14Z,17Z)) + (5Z,8Z,11Z,14Z)-eicosatetraenoyl-CoA -> Triacylglycerol (16:1(9Z)/20:5(5Z,8Z,11Z,14Z,17Z)/20:4(5Z,8Z,11Z,14Z)) + CoA | cytoplasm | - | ((G_311361 or G_301003) or G_309221) or G_310980 | -
Phospholipid: diacylglycerol acyltransferase (16:1(9Z)/20:5(5Z,8Z,11Z,14Z,17Z)/20:5(5Z,8Z,11Z,14Z,17Z)) | 1,2-Diacyl-sn-glycerol(16:1(9Z)/20:5(5Z,8Z,11Z,14Z,17Z)) + Phosphatidylcholine(16:1(9Z)/20:5(5Z,8Z,11Z,14Z,17Z)) -> Triacylglycerol (16:1(9Z)/20:5(5Z,8Z,11Z,14Z,17Z)/20:5(5Z,8Z,11Z,14Z,17Z)) + 1-16:1(9Z)-2-lysophosphatidylcholine | cytoplasm | - | G_303064 | -
Phospholipid: diacylglycerol acyltransferase (20:5(5Z,8Z,11Z,14Z,17Z)/20:5(5Z,8Z,11Z,14Z,17Z)/22:6(4Z,7Z,10Z,13Z,16Z,19Z)) | 1,2-Diacyl-sn-glycerol(20:5(5Z,8Z,11Z,14Z,17Z)/20:5(5Z,8Z,11Z,14Z,17Z)) + Phosphatidylcholine(16:1(9Z)/22:6(4Z,7Z,10Z,13Z,16Z,19Z)) -> Triacylglycerol (20:5(5Z,8Z,11Z,14Z,17Z)/20:5(5Z,8Z,11Z,14Z,17Z)/22:6(4Z,7Z,10Z,13Z,16Z,19Z)) + 1-16:1(9Z)-2-lysophosphatidylcholine | cytoplasm | - | G_303064 | -
Phospholipid: diacylglycerol acyltransferase (16:1(9Z)/20:5(5Z,8Z,11Z,14Z,17Z)/18:3(6Z,9Z,12Z)) | 1,2-Diacyl-sn-glycerol(16:1(9Z)/20:5(5Z,8Z,11Z,14Z,17Z)) + Phosphatidylcholine(20:5(5Z,8Z,11Z,14Z,17Z)/18:3(6Z,9Z,12Z)) -> 1-20:5(5Z,8Z,11Z,14Z,17Z)-2-lysophosphatidylcholine + Triacylglycerol (16:1(9Z)/20:5(5Z,8Z,11Z,14Z,17Z)/18:3(6Z,9Z,12Z)) | cytoplasm | - | G_303064 | -
Phospholipid: diacylglycerol acyltransferase (16:1(9Z)/20:5(5Z,8Z,11Z,14Z,17Z)/18:3(6Z,9Z,12Z)) | 1,2-Diacyl-sn-glycerol(16:1(9Z)/20:5(5Z,8Z,11Z,14Z,17Z)) + Phosphatidylcholine(16:1(9Z)/18:3(6Z,9Z,12Z)) -> Triacylglycerol (16:1(9Z)/20:5(5Z,8Z,11Z,14Z,17Z)/18:3(6Z,9Z,12Z)) + 1-16:1(9Z)-2-lysophosphatidylcholine | cytoplasm | - | G_303064 | -
Phospholipid: diacylglycerol acyltransferase (20:5(5Z,8Z,11Z,14Z,17Z)/20:5(5Z,8Z,11Z,14Z,17Z)/18:2(9Z,12Z)) | 1,2-Diacyl-sn-glycerol(20:5(5Z,8Z,11Z,14Z,17Z)/20:5(5Z,8Z,11Z,14Z,17Z)) + Phosphatidylcholine(20:5(5Z,8Z,11Z,14Z,17Z)/18:2(9Z,12Z)) -> Triacylglycerol (20:5(5Z,8Z,11Z,14Z,17Z)/20:5(5Z,8Z,11Z,14Z,17Z)/18:2(9Z,12Z)) + 1-20:5(5Z,8Z,11Z,14Z,17Z)-2-lysophosphatidylcholine | cytoplasm | - | G_303064 | -
Phospholipid: diacylglycerol acyltransferase (16:1(9Z)/20:5(5Z,8Z,11Z,14Z,17Z)/20:5(5Z,8Z,11Z,14Z,17Z)) | 1,2-Diacyl-sn-glycerol(16:1(9Z)/20:5(5Z,8Z,11Z,14Z,17Z)) + Phosphatidylcholine(20:5(5Z,8Z,11Z,14Z,17Z)/20:5(5Z,8Z,11Z,14Z,17Z)) -> 1-20:5(5Z,8Z,11Z,14Z,17Z)-2-lysophosphatidylcholine + Triacylglycerol (16:1(9Z)/20:5(5Z,8Z,11Z,14Z,17Z)/20:5(5Z,8Z,11Z,14Z,17Z)) | cytoplasm | - | G_303064 | -
Phospholipid: diacylglycerol acyltransferase (16:1(9Z)/20:4(5Z,8Z,11Z,14Z)/16:1(9Z)) | 1,2-Diacyl-sn-glycerol(16:1(9Z)/20:4(5Z,8Z,11Z,14Z)) + Phosphatidylcholine(16:1(9Z)/16:1(9Z)) -> Triacylglycerol (16:1(9Z)/20:4(5Z,8Z,11Z,14Z)/16:1(9Z)) + 1-16:1(9Z)-2-lysophosphatidylcholine | cytoplasm | - | G_303064 | -
Acyl-CoA: diacylglycerol acyltransferase (16:1(9Z)/20:4(5Z,8Z,11Z,14Z)/16:0) | 1,2-Diacyl-sn-glycerol(16:1(9Z)/20:4(5Z,8Z,11Z,14Z)) + Palmitoyl-CoA (C16:0) -> Triacylglycerol (16:1(9Z)/20:4(5Z,8Z,11Z,14Z)/16:0) + CoA | cytoplasm | - | ((G_311361 or G_301003) or G_309221) or G_310980 | -
Acyl-CoA: diacylglycerol acyltransferase (16:1(9Z)/20:4(5Z,8Z,11Z,14Z)/16:1(9Z)) | 1,2-Diacyl-sn-glycerol(16:1(9Z)/20:4(5Z,8Z,11Z,14Z)) + (9Z)-hexadecenoyl-CoA -> Triacylglycerol (16:1(9Z)/20:4(5Z,8Z,11Z,14Z)/16:1(9Z)) + CoA | cytoplasm | - | ((G_311361 or G_301003) or G_309221) or G_310980 | -
Phospholipid: diacylglycerol acyltransferase (18:1(9Z)/20:5(5Z,8Z,11Z,14Z,17Z)/22:6(4Z,7Z,10Z,13Z,16Z,19Z)) | Phosphatidylcholine(20:5(5Z,8Z,11Z,14Z,17Z)/22:6(4Z,7Z,10Z,13Z,16Z,19Z)) + 1,2-Diacyl-sn-glycerol(18:1(9Z)/20:5(5Z,8Z,11Z,14Z,17Z)) -> 1-20:5(5Z,8Z,11Z,14Z,17Z)-2-lysophosphatidylcholine + Triacylglycerol (18:1(9Z)/20:5(5Z,8Z,11Z,14Z,17Z)/22:6(4Z,7Z,10Z,13Z,16Z,19Z)) | cytoplasm | - | G_303064 | -
Acyl-CoA: diacylglycerol acyltransferase (16:1(9Z)/16:0/20:5(5Z,8Z,11Z,14Z,17Z)) | 1,2-Diacyl-sn-glycerol(16:1(9Z)/16:0) + (5Z,8Z,11Z,14Z,17Z)-eicosapentaenoyl-CoA -> Triacylglycerol (16:1(9Z)/16:0/20:5(5Z,8Z,11Z,14Z,17Z)) + CoA | cytoplasm | - | ((G_311361 or G_301003) or G_309221) or G_310980 | -
Phospholipid: diacylglycerol acyltransferase (16:1(9Z)/20:4(5Z,8Z,11Z,14Z)/16:0) | 1,2-Diacyl-sn-glycerol(16:1(9Z)/20:4(5Z,8Z,11Z,14Z)) + Phosphatidylcholine(16:1(9Z)/16:0) -> Triacylglycerol (16:1(9Z)/20:4(5Z,8Z,11Z,14Z)/16:0) + 1-16:1(9Z)-2-lysophosphatidylcholine | cytoplasm | - | G_303064 | -
Phospholipid: diacylglycerol acyltransferase (16:1(9Z)/20:5(5Z,8Z,11Z,14Z,17Z)/16:1(9Z)) | 1,2-Diacyl-sn-glycerol(16:1(9Z)/20:5(5Z,8Z,11Z,14Z,17Z)) + Phosphatidylcholine(16:1(9Z)/16:1(9Z)) -> Triacylglycerol (16:1(9Z)/20:5(5Z,8Z,11Z,14Z,17Z)/16:1(9Z)) + 1-16:1(9Z)-2-lysophosphatidylcholine | cytoplasm | - | G_303064 | -
Phospholipid: diacylglycerol acyltransferase (18:1(9Z)/16:0/16:0) | Phosphatidylcholine(16:1(9Z)/16:0) + 1,2-Diacyl-sn-glycerol(18:1(9Z)/16:0) -> Triacylglycerol (18:1(9Z)/16:0/16:0) + 1-16:1(9Z)-2-lysophosphatidylcholine | cytoplasm | - | G_303064 | -
Phospholipid: diacylglycerol acyltransferase (18:1(9Z)/20:5(5Z,8Z,11Z,14Z,17Z)/20:5(5Z,8Z,11Z,14Z,17Z)) | Phosphatidylcholine(20:5(5Z,8Z,11Z,14Z,17Z)/20:5(5Z,8Z,11Z,14Z,17Z)) + 1,2-Diacyl-sn-glycerol(18:1(9Z)/20:5(5Z,8Z,11Z,14Z,17Z)) -> 1-20:5(5Z,8Z,11Z,14Z,17Z)-2-lysophosphatidylcholine + Triacylglycerol (18:1(9Z)/20:5(5Z,8Z,11Z,14Z,17Z)/20:5(5Z,8Z,11Z,14Z,17Z)) | cytoplasm | - | G_303064 | -
Phospholipid: diacylglycerol acyltransferase (20:5(5Z,8Z,11Z,14Z,17Z)/20:5(5Z,8Z,11Z,14Z,17Z)/18:2(9Z,12Z)) | 1,2-Diacyl-sn-glycerol(20:5(5Z,8Z,11Z,14Z,17Z)/20:5(5Z,8Z,11Z,14Z,17Z)) + Phosphatidylcholine(16:1(9Z)/18:2(9Z,12Z)) -> Triacylglycerol (20:5(5Z,8Z,11Z,14Z,17Z)/20:5(5Z,8Z,11Z,14Z,17Z)/18:2(9Z,12Z)) + 1-16:1(9Z)-2-lysophosphatidylcholine | cytoplasm | - | G_303064 | -
Phospholipid: diacylglycerol acyltransferase (18:1(9Z)/16:0/16:1(9Z)) | Phosphatidylcholine(16:1(9Z)/16:1(9Z)) + 1,2-Diacyl-sn-glycerol(18:1(9Z)/16:0) -> Triacylglycerol (18:1(9Z)/16:0/16:1(9Z)) + 1-16:1(9Z)-2-lysophosphatidylcholine | cytoplasm | - | G_303064 | -
Phospholipid: diacylglycerol acyltransferase (16:1(9Z)/20:5(5Z,8Z,11Z,14Z,17Z)/20:5(5Z,8Z,11Z,14Z,17Z)) | 1,2-Diacyl-sn-glycerol(16:1(9Z)/20:5(5Z,8Z,11Z,14Z,17Z)) + Phosphatidylethanolamine(20:5(5Z,8Z,11Z,14Z,17Z)/20:5(5Z,8Z,11Z,14Z,17Z)) -> 1-20:5(5Z,8Z,11Z,14Z,17Z)-2-lysophosphatidylethanolamine + Triacylglycerol (16:1(9Z)/20:5(5Z,8Z,11Z,14Z,17Z)/20:5(5Z,8Z,11Z,14Z,17Z)) | cytoplasm | - | G_303064 | -
Phospholipid: diacylglycerol acyltransferase (20:5(5Z,8Z,11Z,14Z,17Z)/20:5(5Z,8Z,11Z,14Z,17Z)/22:6(4Z,7Z,10Z,13Z,16Z,19Z)) | 1,2-Diacyl-sn-glycerol(20:5(5Z,8Z,11Z,14Z,17Z)/20:5(5Z,8Z,11Z,14Z,17Z)) + Phosphatidylcholine(20:5(5Z,8Z,11Z,14Z,17Z)/22:6(4Z,7Z,10Z,13Z,16Z,19Z)) -> 1-20:5(5Z,8Z,11Z,14Z,17Z)-2-lysophosphatidylcholine + Triacylglycerol (20:5(5Z,8Z,11Z,14Z,17Z)/20:5(5Z,8Z,11Z,14Z,17Z)/22:6(4Z,7Z,10Z,13Z,16Z,19Z)) | cytoplasm | - | G_303064 | -
Acyl-COA: diacylglycerol acyltransferase (20:5(5Z,8Z,11Z,14Z,17Z)/20:5(5Z,8Z,11Z,14Z,17Z)/16:3(6Z,9Z,12Z)) | 1,2-Diacyl-sn-glycerol(20:5(5Z,8Z,11Z,14Z,17Z)/20:5(5Z,8Z,11Z,14Z,17Z)) + (6Z,9Z,12Z)-hexadecatrienoyl-CoA (C16:3) -> Triacylglycerol (20:5(5Z,8Z,11Z,14Z,17Z)/20:5(5Z,8Z,11Z,14Z,17Z)/16:3(6Z,9Z,12Z)) + CoA | cytoplasm | - | G_311361 | -
Phospholipid: diacylglycerol acyltransferase (16:1(9Z)/16:0/20:5(5Z,8Z,11Z,14Z,17Z)) | 1,2-Diacyl-sn-glycerol(16:1(9Z)/16:0) + Phosphatidylethanolamine(20:5(5Z,8Z,11Z,14Z,17Z)/20:5(5Z,8Z,11Z,14Z,17Z)) -> 1-20:5(5Z,8Z,11Z,14Z,17Z)-2-lysophosphatidylethanolamine + Triacylglycerol (16:1(9Z)/16:0/20:5(5Z,8Z,11Z,14Z,17Z)) | cytoplasm | - | G_303064 | -
Phospholipid: diacylglycerol acyltransferase (18:1(9Z)/16:1(9Z)/18:1(9Z)) | 1,2-Diacyl-sn-glycerol(18:1(9Z)/16:1(9Z)) + Phosphatidylcholine(20:5(5Z,8Z,11Z,14Z,17Z)/18:1(9Z)) -> 1-20:5(5Z,8Z,11Z,14Z,17Z)-2-lysophosphatidylcholine + Triacylglycerol (18:1(9Z)/16:1(9Z)/18:1(9Z)) | cytoplasm | - | G_303064 | -
Phospholipid: diacylglycerol acyltransferase (16:1(9Z)/20:5(5Z,8Z,11Z,14Z,17Z)/22:6(4Z,7Z,10Z,13Z,16Z,19Z)) | 1,2-Diacyl-sn-glycerol(16:1(9Z)/20:5(5Z,8Z,11Z,14Z,17Z)) + Phosphatidylcholine(20:5(5Z,8Z,11Z,14Z,17Z)/22:6(4Z,7Z,10Z,13Z,16Z,19Z)) -> 1-20:5(5Z,8Z,11Z,14Z,17Z)-2-lysophosphatidylcholine + Triacylglycerol (16:1(9Z)/20:5(5Z,8Z,11Z,14Z,17Z)/22:6(4Z,7Z,10Z,13Z,16Z,19Z)) | cytoplasm | - | G_303064 | -
Acyl-CoA: diacylglycerol acyltransferase (16:1(9Z)/20:5(5Z,8Z,11Z,14Z,17Z)/18:3(6Z,9Z,12Z)) | 1,2-Diacyl-sn-glycerol(16:1(9Z)/20:5(5Z,8Z,11Z,14Z,17Z)) + (6Z,9Z,12Z)-octadecatrienoyl-CoA -> Triacylglycerol (16:1(9Z)/20:5(5Z,8Z,11Z,14Z,17Z)/18:3(6Z,9Z,12Z)) + CoA | cytoplasm | - | ((G_311361 or G_301003) or G_309221) or G_310980 | -
Acyl-CoA: diacylglycerol acyltransferase (16:1(9Z)/16:0/18:2(9Z,12Z)) | 1,2-Diacyl-sn-glycerol(16:1(9Z)/16:0) + (9Z,12Z)-octadecadienoyl-CoA -> Triacylglycerol (16:1(9Z)/16:0/18:2(9Z,12Z)) + CoA | cytoplasm | - | ((G_311361 or G_301003) or G_309221) or G_310980 | -